Reaction catalysed:
- 4-(methylamino)butanoate + O2 + H2O = 4-aminobutanoate + formaldehyde + H2O2
Rhea reactions: 4-(methylamino)butanoate + O2 + H2O = 4-aminobutanoate + formaldehyde + H2O2 (RHEA:33907)
Cofactors recorded on its proteins: FAD (1)
Pathways recorded on its proteins:
- Alkaloid degradation; nicotine degradation (1)

Swiss-Prot proteins (1 in 1 organisms):
- Paenarthrobacter nicotinovorans (Arthrobacter nicotinovorans): abo (Q8GAI3)

This is EC 1.5.3.19, 4-methylaminobutanoate oxidase (formaldehyde-forming).
Class: Oxidoreductases (EC 1.-.-.-) > Acting on the CH-NH group of donors (EC 1.5.-.-) > With oxygen as acceptor (EC 1.5.3.-)
Comments:
- In the enzyme from the soil bacterium Arthrobacter nicotinovorans the cofactor is covalently bound.
- Participates in the nicotine degradation pathway of this organism.
